EC 1.2.1.11: aspartate-semialdehyde dehydrogenase (BRENDA) (part 4 of 4)

Subramani, P.; Mahendran, R.; Michael, R. Molecular docking and dynamics simulation of Vibrio anguillarum aspartate semialdehyde dehydrogenase with natural product caulerpin (2016), Lett. Drug Design Disc., 13, 255-261 .
Organisms: Vibrio anguillarum
Inhibitors (-): caulerpin (molecular docking and dynamics simulation of Vibrio anguillarum aspartate semialdehyde dehydrogenase with natural product caulerpin, which binds with high energy. Caulerpin can be used as antibiotic against Vibrio anguillarum in fish aquaculture industry)
Names used: ASADH; aspartate beta-semialdehyde dehydrogenase

Mank, N.; Pote, S.; Majorek, K.; Arnette, A.; Klapper, V.; Hurlburt, B.; Chruszcz, M. Structure of aspartate beta-semialdehyde dehydrogenase from Francisella tularensis (2018), Acta Crystallogr. Sect. F, 74, 14-22 .
Organisms: Francisella tularensis subsp. tularensis, Francisella tularensis subsp. tularensis Schu 4
Protein: asd (Q5NHM4) [Francisella tularensis subsp. tularensis, Francisella tularensis subsp. tularensis Schu 4]
Natural substrates and products: L-aspartate 4-semialdehyde + phosphate + NADP+ <=> L-4-aspartyl phosphate + NADPH + H+ [Francisella tularensis subsp. tularensis, Francisella tularensis subsp. tularensis Schu 4]
Cofactors: NADP+ (binding structure at the active site, structure analysis, overview) [Francisella tularensis subsp. tularensis]; NADPH [Francisella tularensis subsp. tularensis]
Function: active site of FtASADH and NADP+ binding, structure analysis, overview [Francisella tularensis subsp. tularensis]; physiological function (aspartate beta-semialdehyde dehydrogenase (ASADH) catalyzes the conversion of phosphoaspartate to aspartate beta-semialdehyde (L-ASA) via reductive dephosphorylation using NADPH as a cofactor) [Francisella tularensis subsp. tularensis]
Subunits: dimer (the central part of the dimerization domain is a sixstranded beta-sheet consisting of two pairs of parallel beta-strands flanking two central antiparallel strands. The sheets are oriented parallel to the sheet of the second subunit so that many interactions can occur between the side chains of nearby residues. Hydrogen bonds are formed between Thr257 and Asn157, between the two Ser159 residues, and between Tyr161 and the carbonyl O atom of Thr160. A buried hydrophobic patch is also formed by Ile260, Phe341 and Ala273. There are two highly charged regions at opposite ends of the beta-sheet. The subunit assembly aligns these highly charged regions in the dimer. These patches are formed by residues 327-336 of a loop in the beta-sheet and residues 214-236 of the arm. A series of salt bridges are formed in this region by Arg327, Glu238, Lys329, Asp258 and His339) [Francisella tularensis subsp. tularensis]
Crystal structure: purified enzyme, X-ray diffractions structure determination and analysis at 2.45 A resolution [Francisella tularensis subsp. tularensis]
Cloning: gene asd, sequence comparisons, recombinant expression of N-terminal His6-tagged enzyme in Escherichia coli strain BL21(DE3) [Francisella tularensis subsp. tularensis]
Names used: ASADH [Francisella tularensis subsp. tularensis]; aspartate beta-semialdehyde dehydrogenase [Francisella tularensis subsp. tularensis]; FtASADH [Francisella tularensis subsp. tularensis]

Dahal, G.P.; Viola, R.E. Structural insights into inhibitor binding to a fungal ortholog of aspartate semialdehyde dehydrogenase (2018), Biochem. Biophys. Res. Commun., 503, 2848-2854 .
Organisms: Blastomyces dermatitidis, Blastomyces dermatitidis ATCC MYA-2586, Blastomyces dermatitidis ER-3
Protein: C5GC63 [Blastomyces dermatitidis, Blastomyces dermatitidis ATCC MYA-2586, Blastomyces dermatitidis ER-3]
Natural substrates and products: L-aspartate 4-semialdehyde + phosphate + NADP+ <=> L-4-aspartyl phosphate + NADPH + H+ [Blastomyces dermatitidis, Blastomyces dermatitidis ER-3, Blastomyces dermatitidis ATCC MYA-2586]
Cofactors: NADP+ (NADP+ binding stabilizes the dimer of dimers necessary for catalytic activity in fungal ASADHs) [Blastomyces dermatitidis]; NADPH (the nicotinamide moiety near the active site cysteine also places it in an optimal position for hydride transfer from NADPH to the enzyme-bound intermediate during the catalytic cycle) [Blastomyces dermatitidis]
Inhibitors (-): 2-chloro-3-methoxy-1,4-naphthoquinone (a selective, low to sub-micromolar inhibitors of the fungal ASADHs) [Blastomyces dermatitidis]; 4-benzoquinone (enzyme binding structure analysis, a competitive and rel. weak inhibitor. The carbonyl oxygens of the inhibitor each participate in hydrogen bonds, one with the epsilon-nitrogen of Lys211 and the guanidine nitrogen of Arg114 (substrate binding residues), and the other with the thiol of the Cys154 nucleophile. There are also hydrophobic interactions with Asn153. While the position of these carbonyl groups are fixed, the aromatic ring adopts a somewhat different orientation in each of the subunits of the dimer) [Blastomyces dermatitidis]
Ki: 0.126 mM for 4-benzoquinone (pH 8.6, 25°C, recombinant enzyme) [Blastomyces dermatitidis]
Function: the nicotinamide moiety near the active site cysteine also places it in an optimal position for hydride transfer from NADPH to the enzyme-bound intermediate during the catalytic cycle [Blastomyces dermatitidis]
Subunits: homotetramer (dimer-of-dimers) [Blastomyces dermatitidis]
pH optimum: 8.6 (assay at) [Blastomyces dermatitidis]
Temperature optimum: 25 °C (assay at) [Blastomyces dermatitidis]
Stability: NADP+ binding stabilizes the dimer of dimers necessary for catalytic activity in fungal ASADHs [Blastomyces dermatitidis]
Crystal structure: purified recombinant His6-tagged enzyme free or in complex with NADP+ and inhibitor 4-benzoquinone, hanging drop vapor diffusion, mixing of 12 mg/ml protein solution with reservoir solution containing 0.2 M ammonium citrate, pH 7.0, and 18% PEG 3350, for inhibitor complexed crystals soaking in reservoir solution with added 15% v/v ethylene glycol and 5 mM NADP+, X-ray diffraction structure determination and analysis at 2.4-2.6 A resolution, molecular replacement using the structure of Candida albicans ASADH (PDB ID 3hsk) as the search model [Blastomyces dermatitidis]
Cloning: gene BDCG_01946, sequence comparisons, recombinant expression of His-tagged enzyme in Escherichia coli [Blastomyces dermatitidis]
Purification: recombinant His-tagged enzyme from Escherichia coli by nickel affinity and anion exchange chromatography, followed by ultrafiltration [Blastomyces dermatitidis]
Names used: ASADH [Blastomyces dermatitidis]; aspartate semialdehyde dehydrogenase [Blastomyces dermatitidis]; BDCG_01946 [Blastomyces dermatitidis]

Dahal, G.P.; Launder, D.; McKeone, K.M.M.; Hunter, J.P.; Conti, H.R.; Viola, R.E. Aspartate semialdehyde dehydrogenase inhibition suppresses the growth of the pathogenic fungus Candida albicans (2020), Drug Dev. Res., 81, 736-744 .
Organisms: Candida albicans, Candida albicans CAF2-1
Natural substrates and products: L-aspartate 4-semialdehyde + phosphate + NADP+ <=> L-4-aspartyl phosphate + NADPH + H+ [Candida albicans, Candida albicans CAF2-1]
Cofactors: NADP+ [Candida albicans]; NADPH [Candida albicans]
Inhibitors (-): 1,4-Naphthoquinone [Candida albicans]; 1-amino-2-naphthol-4-sulfonic acid [Candida albicans]; 2,3-dichloro-1,4-naphthoquinone [Candida albicans]; 2,3-dichloro-5,6-dicyano-1,4-benzoquinone [Candida albicans]; 2,3-dichloro-5,8-dihydroxy-1,4-naphthoquinone [Candida albicans]; 2-bromo-1,4-naphthoquinone [Candida albicans]; 2-Chloro-1,4-naphthoquinone [Candida albicans]; 5-aminoisoquinoline [Candida albicans]; catechol [Candida albicans]; cyclohexyl iodide [Candida albicans]; cytotoxicity analysis of inhibitors against Candida albicans cells, overview [Candida albicans]; naphthalene-2,3-dialdehyde [Candida albicans]; p-benzoquinone [Candida albicans]; p-hydroquinone [Candida albicans]; phthalaldehyde [Candida albicans]; tetrachloro-1,4-benzoquinone [Candida albicans]
Ki: 0.00065 mM for 2,3-dichloro-1,4-naphthoquinone (pH and temperature not specified in the publication) [Candida albicans]; 0.0041 mM for 2-Chloro-1,4-naphthoquinone (pH and temperature not specified in the publication) [Candida albicans]; 0.0061 mM for 2-bromo-1,4-naphthoquinone (pH and temperature not specified in the publication) [Candida albicans]; 0.0115 mM for 2,3-dichloro-5,8-dihydroxy-1,4-naphthoquinone (pH and temperature not specified in the publication) [Candida albicans]; 0.045 mM for naphthalene-2,3-dialdehyde (pH and temperature not specified in the publication) [Candida albicans]; 0.0576 mM for 2,3-dichloro-5,6-dicyano-1,4-benzoquinone (pH and temperature not specified in the publication) [Candida albicans]; 0.062 mM for 1,4-Naphthoquinone (pH and temperature not specified in the publication) [Candida albicans]; 0.063 mM for phthalaldehyde (pH and temperature not specified in the publication) [Candida albicans]; 0.065 mM for p-hydroquinone (pH and temperature not specified in the publication) [Candida albicans]; 0.066 mM for tetrachloro-1,4-benzoquinone (pH and temperature not specified in the publication) [Candida albicans]; 0.073 mM for p-benzoquinone (pH and temperature not specified in the publication) [Candida albicans]; 0.084 mM for 5-aminoisoquinoline (pH and temperature not specified in the publication) [Candida albicans]; 0.093 mM for 1-amino-2-naphthol-4-sulfonic acid (pH and temperature not specified in the publication) [Candida albicans]; 0.121 mM for catechol (pH and temperature not specified in the publication) [Candida albicans]; 0.154 mM for cyclohexyl iodide (pH and temperature not specified in the publication) [Candida albicans]
Names used: ASADH [Candida albicans]; aspartate semialdehyde dehydrogenase [Candida albicans]

Khan, S.; Somvanshi, P.; Bhardwaj, T.; Mandal, R.K.; Dar, S.A.; Wahid, M.; Jawed, A.; Lohani, M.; Khan, M.; Areeshi, M.Y.; Haque, S. Aspartate-beta-semialdeyhyde dehydrogenase as a potential therapeutic target of Mycobacterium tuberculosis H37Rv Evidence from in silico elementary mode analysis of biological network model (2018), J. Cell. Biochem., 119, 2832-2842 .
Organisms: Mycobacterium tuberculosis, Mycobacterium tuberculosis ATCC 25618, Mycobacterium tuberculosis H37Rv
Protein: asd (P9WNX5) [Mycobacterium tuberculosis, Mycobacterium tuberculosis ATCC 25618, Mycobacterium tuberculosis H37Rv]
Natural substrates and products: L-aspartate 4-semialdehyde + phosphate + NADP+ <=> L-4-aspartyl phosphate + NADPH + H+ [Mycobacterium tuberculosis, Mycobacterium tuberculosis H37Rv, Mycobacterium tuberculosis ATCC 25618]
Cofactors: NADP+ [Mycobacterium tuberculosis]; NADPH [Mycobacterium tuberculosis]
Inhibitors (-): curcumin [Mycobacterium tuberculosis]; huperzine A [Mycobacterium tuberculosis]; molecular docking and simulation studies of the priority target, enzyme ASD, reveals the therapeutic potential of the ASD inhibitors based on selected natural products (huperzine A, rosmarinic acid, and curcumin), overview [Mycobacterium tuberculosis]; rosmarinic acid [Mycobacterium tuberculosis]
Function: metabolism (mathematical modeling of the lysine metabolism in Mycobacterium tuberculosis strain H37Rv involving the enzyme, overview) [Mycobacterium tuberculosis]
Cloning: gene asd, phylogenetic analysis [Mycobacterium tuberculosis]
Names used: ASADH [Mycobacterium tuberculosis]; Asd [Mycobacterium tuberculosis]; aspartate-beta-semialdeyhyde dehydrogenase [Mycobacterium tuberculosis]